indole-3-acetate inactivation IV

Source: MetaCyc pathway diagram

Identifier: PWY-2021

Processes:
1. asp + ATP + (indol-3-yl)acetate => AMP + H+ + IAA-Asp + diphosphate
   catalysed by: indole-3-acetyl amido synthetase; indole-3-acetyl-amido synthetase
2. IAA-Asp => 2-oxindole-3-acetyl-L-aspartate
3. A + H2O + (indol-3-yl)acetate => 2-oxoindole-3-acetate + A(H2)
   catalysed by: indole-3-acetic acid oxidase
4. a glucosylated D-glucose acceptor + 2-oxoindole-3-acetate => a non glucosylated D-glucose acceptor + OxIAA-Glc
